gibberellin inactivation III (epoxidation) (MetaCyc pathway)

15 reactions in ModelSEED biochemistry, ordered through shared intermediates.

1. O2 + H+ + Gibberellin A4 + NADH-P-OR-NOP <=> H2O + 16alpha, 17-epoxy GA4 + NAD-P-OR-NOP
  RXN-11385.c, rxn21753; EC 1.14.-.-
2. H2O + 16alpha, 17-epoxy GA4 <=> 16, 17-dihydro-16alpha, 17-dihydroxy GA4
  RXN-11391.c, rxn21774
3. O2 + H+ + Gibberellin A12 + NADH-P-OR-NOP <=> H2O + 16alpha, 17-epoxy GA12 + NAD-P-OR-NOP
  RXN-11387.c, rxn21760; EC 1.14.-.-
4. H2O + 16alpha, 17-epoxy GA12 <=> 16, 17-dihydro-16alpha, 17-dihydroxy GA12
  RXN-11392.c, rxn21775
5. O2 + H+ + Gibberellin A9 + NADH-P-OR-NOP <=> H2O + 16alpha, 17-epoxy GA9 + NAD-P-OR-NOP
  RXN-11388.c, rxn21766; EC 1.14.-.-
6. H2O + 16alpha, 17-epoxy GA9 <=> 16, 17-dihydro-16alpha, 17-dihydroxy GA9
  RXN-11393.c, rxn21776
7. NADPH + O2 + H+ + Gibberellin A4 => H2O + NADP + 16alpha, 17-epoxy GA4
  RXN-11385.c.metaexp.NADP_NADPH, rxn37063; EC 1.14.-.-
8. NADH + O2 + H+ + Gibberellin A4 => H2O + NAD + 16alpha, 17-epoxy GA4
  RXN-11385.c.metaexp.NAD_NADH, rxn37064; EC 1.14.-.-
9. NADPH + O2 + H+ + Gibberellin A12 => H2O + NADP + 16alpha, 17-epoxy GA12
  RXN-11387.c.metaexp.NADP_NADPH, rxn37067; EC 1.14.-.-
10. NADH + O2 + H+ + Gibberellin A12 => H2O + NAD + 16alpha, 17-epoxy GA12
  RXN-11387.c.metaexp.NAD_NADH, rxn37068; EC 1.14.-.-
11. NADPH + O2 + H+ + Gibberellin A9 => H2O + NADP + 16alpha, 17-epoxy GA9
  RXN-11388.c.metaexp.NADP_NADPH, rxn37071; EC 1.14.-.-
12. NADH + O2 + H+ + Gibberellin A9 => H2O + NAD + 16alpha, 17-epoxy GA9
  RXN-11388.c.metaexp.NAD_NADH, rxn37072; EC 1.14.-.-
13. O2 + Gibberellin A12 + Reduced flavin <=> H2O + H+ + Flavin + 16alpha, 17-epoxy GA12
  unnamed reaction, rxn41423
14. O2 + Gibberellin A9 + Reduced flavin <=> H2O + H+ + Flavin + 16alpha, 17-epoxy GA9
  unnamed reaction, rxn46799
15. O2 + Gibberellin A4 + Reduced flavin <=> H2O + H+ + Flavin + 16alpha, 17-epoxy GA4
  unnamed reaction, rxn48094

Classes: Gibberellin Degradation; Gibberellin Inactivation; Plant Hormone Degradation; Inactivation; Hormone Degradation; Activation/Inactivation/Interconversion; Metabolic Clusters; Degradation/Utilization/Assimilation